Relations of Homo sapiens LENEP in Comparative Toxicogenomics Database, through Pathway Commons
Pathway Commons computed the links between genes from records about chemicals. Many just mean that two genes share a chemical or a treatment in the cited papers.

LENEP is affected by CGP 52608 [PMID 28238834]; aflatoxin B1 [PMID 27153756]; arsenite(3-) [PMID 23974009]; leflunomide [PMID 28988120]; methylisothiazolinone [PMID 31629900].
LENEP is in a complex with RORA.